Protein complexes predicted from mass spectrometry experiments, hu.MAP 3.0, confidence level 3 of 6 (1 is the highest)
Organism: Homo sapiens

Complex 08801.1: KCNJ10, KCNJ12, KCNMB3
Complex 08802.1: MANBA, CRLF1, GBA1, GUSB, HSP90B1, ARSB, PAM, PCSK6, CHRNA5, PRCP, ECE1, MAN2A2, SGSH, NAAA, MGAT5, ST3GAL4, LAMB3, NOMO1, SGCB, MAN2A1, POFUT4, POGLUT2, ARSK, OAF, PCSK9, PCSK5, EXT2, AGPAT1, FUCA2, EDEM3, TOR3A, JAG2, MAN2B2
Complex 08803.1: KDM5C, GTF3C1, LASP1, USP34, ZNF764, GTF3C5, GTF3C3
Complex 08804.1: HK1, HK2, NME3
Complex 08805.1: UFL1, UFM1, DDRGK1, UBA5, UFC1
Complex 08806.1: NOL4, LCORL, NOL4L
Complex 08807.1: PLSCR1, DAZAP2, LHFPL6
Complex 08808.1: C11orf58, ASL, TMEM69, ADI1, ADISSP, EGLN3, IMPACT
Complex 08809.1: DYNLT3, PCBP4, DYNLT1, DYNC1I2, DYNC1H1, DYNLRB1, DYNC1LI1
Complex 08810.1: MGRN1, ATRN
Complex 08811.1: S100A8, KIR3DS1, S100A7A, CALML5
Complex 08812.1: MTSS1, RILPL1, MTSS2, AMMECR1
Complex 08813.1: SLC3A2, APMAP
Complex 08814.1: SELENOF, HLA-DQB1, IGF1R, PON2, ST8SIA4
Complex 08815.1: ZNF384, LIN28A
Complex 08816.1: LSM14A, PRMT1, PRMT8
Complex 08817.1: DUSP11, HNRNPH3, MATR3, ELAVL1, HNRNPUL2, ZFR
Complex 08818.1: DYNC1LI2, DYNLT3, PCBP4, DYNLT1, DYNC1I2, DYNC1H1, DYNLRB1, C2CD2, DYNC1LI1
Complex 08819.1: ENDOD1, PIGN, VKORC1L1, YIPF3
Complex 08820.1: ZC3H11A, VIRMA, SPEN
Complex 08821.1: NMT1, RFTN2
Complex 08822.1: WWP2, CPSF6, TMEM255A, RC3H1, USP6NL, TMEM51
Complex 08823.1: TCL1A, ODR4, DNMT3B, PCDHA4, PCDHA1, DNMT3A
Complex 08824.1: CLK3, YTHDC1
Complex 08825.1: ARMC1, HSPBP1
Complex 08826.1: A0A0A0MRK1, ZNF92, ZNF624
Complex 08827.1: ERO1B, ERO1A, ZNF641
Complex 08828.1: TNF, TNFRSF1A
Complex 08829.1: CLK2, SRSF12
Complex 08830.1: CCNG1, PPP2R5C, PPP2R5A, PPP2R5E, C1orf21
Complex 08831.1: CAPN15, RND2, MERTK, NBEAL1, PRICKLE2, ANKRD18A, TC2N, MATCAP2, NKD1, RNF125, PRICKLE1, SECISBP2, CDCA7, MOV10L1, NRSN2, RIMS4, DACT1, ANKIB1, DIP2C, KCNE3, ROBO1
Complex 08832.1: TFEC, TFEB
Complex 08833.1: MAGEA3, MAGEA6, BPTF, HMGXB4
Complex 08834.1: ZNF197, ZKSCAN8
Complex 08835.1: PON2, LRP11, TMEM219
Complex 08836.1: PSEN1, ST3GAL1, TIMM29
Complex 08837.1: RHOD, KRAS, C1orf198
Complex 08838.1: DENND11, VSNL1, FAM174A, CPQ
Complex 08839.1: MMP12, SARAF
Complex 08840.1: UNC119B, PDE9A, FAM13A, GNAT2, PRKG2, UNC119, RFTN1, CYS1, NPHP3, RSPRY1, PSKH2, PALD1, LZTS1
